Curated chemical-gene interactions, Comparative Toxicogenomics Database (part 2 of 2)
Organism: Rattus norvegicus

- Mrpl32, Mrpl37, Mrpl40, Mrpl41, Mrpl49, Mrpl50, Mrpl51, Mrpl53, Mrpl54, Mrpl55, Mrps12, Mrps17, Mrps21, Mrps23, Mrps25, Mrps27, Mrps34, Mrs2, Mrto4, Ms4a6bl1, Msh2, Msn, Mta2, Mtbp, Mtch2, Mthfd1, Mthfd2, Mto1, Mtpap, Mtpn, Mtx2, Mtx3, Mvd, Myct1, Myef2, Cops9, Myl12a, Myl12b, Myl9, Myo16, Myo19, Myo1b, Myo5c, Hemk2, Naa20, Naa38, Nadk, Naprt, Nbas, Ncapd2, Ncapg2, Ncaph, Ncbp1, Nceh1, Ncf4, Nck2, Nckap1, Ncstn, Ndc1, Ndc80, Ndfip2, Ndufa12, Ndufa5, Ndufab1, Ndufaf1, Ndufaf3, Ndufaf7, Ndufb5, Ndufb6, Ndufc2, Ndufs1, Ndufs3, Ndufs4, Ndufs6, Ndufs8, Nedd1, Nedd8, Nek2, Nell2, Nenf, Nfkb2, Ngef, Nhp2, Nid1, Nid2, Nifk, Ninj1, Nip7, Nipa2, Nipsnap3b, Nkain1, Nkpd1, Nme1, Nme2, Nnt, Noa1, Noc4l, Nol4, Nop58, Nos3, Nostrin, Notch4, Nr4a1, Nrm, Nsf, Nsfl1c, Nsmce1, Nsmce4a, Nsun4, Nubp1, Nubp2, Nudt13, Nup155, Nup205, Nup35, Nup93, Nusap1, Nxt1, Ola1, Olfml2a, Olr1, Opa3, Optn, Orc1, Orc6, Ost4, Oxsr1, Padi2, Pafah1b2, Pak1ip1, Pam16, Pappa, Papss2, Paqr3, Pard6b, Parva, Pbdc1, Pbk, Pccb, Pcdh17, Pcdh18, Pcgf3, Pcmt1, Pcna, Pctp, Pdcd2l, Pde12, Pde1a, Pdgfrb, Pdhb (PMID 30047161)
- Pdhx, Pdia6, Pdlim7, Pdxk, Pdxp, Pdzd11, Pea15, Pemt, Pet100, Pex2, Pfkp, Pfn1, Pfn2, Pgam1, Pgam5, Pgk1, Pgm3, Phf19, Phgdh, Phkg2, Phpt1, Pigk, Pigt, Pigy, Pip4k2a, Pitpna, Pla1a, Pla2g2d, Pla2g4a, Plac9, Plat, Plekhb2, Plekho1, Plk3, Pmepa1, Pmpca, Pmpcb, Pno1, Pnp, Podxl, Pold1, Pole, Polr2d, Polr3d, Pou3f1, Ppa1, Plpp1, Ppargc1a, Ppcs, Ppdpf, Ppia, Ppib, Ppil3, Ppme1, Ppp1r14b, Ppp1r2, Ppp1r35, Ppp2r1b, Ppp2r5c, Ppp4r1, Ppp6r1, Slc66a3, Praf2, Prdx3, Prdx5, Prep, Prepl, Prim2, Prkar1a, Cavin3, Prkch, Prkcz, Prmt1, Proc, Prpf4, Prpf40a, Prps2, Prr13, Prr7, Prrx1, Prss23, Psd, Psip1, Psma1, Psma3, Psma3l, Psma4, Psma6, Psma7, Psmb1, Psmb10, Psmb2, Psmb3, Psmb4, Psmc2, Psmc3ip, Psmd1, Psmd2, Psmd3, Psmd9, Psme1, Psme2, Ptbp3, Ptdss1, Ptges2, Ptges3, Ptgfrn, Ptgr2, Pthlh, Ptma, Ptms, Ptn, Ptpn1, Ptpn12, Ptprg, Ptprs, Ptrh2, Purb, Pvr, Qrich2, Qsox2, Rab11fip4, Rab11fip5, Rab13, Rab14, Rab17, Rab18, Rab1a, Rab31, Rab35, Rab8a, Rab8b, Rac1, Racgap1, Rad18, Rad21, Rad23b, Rae1, Rala, Ralb, Ramp3, Ran, Ranbp1, Rangap1, Rasd1, Rasip1, Rasl2-9, Raver1, Rbm19, Rbm28 (PMID 30047161)
- Rbmx, Rbmx2, Rbp2, Rcc2, Rcn1, Rdh10, Recql4, Rell2, Rer1, Rexo2, Rfc2, Rfc4, Rgs1, Rgs5, Rhbdd2, Rhbdl2, Rheb, Rhoc, Ripk3, Ripply3, Rnase1l1, Rnaset2, Rnf126, Rnf144b, Rnf183, Rnf220, Rnmt, Robo2, Romo1, Ros1, Rpa2, Rpa3, Rpia, Rpl38, Rpl7l1, Rpn1, Rps27l, Rps6ka3, Rraga, Rragc, Rrbp1, Rrm1, Rrm2, Rrp1b, Rsrc1, RT1-DMa, Rtcb, Rtn4rl1, Ruvbl1, S100a10, S100a3, S100a4, S100a5, S100a6, S1pr1, Sae1, Samd4a, Sar1a, Sass6, Sat1, Scarb2, Schip1, Sct, Sdad1, Sdc1, Sdc3, Sdf4, Sdhb, Sdhd, Sec13, Sec14l1, Sec23a, Sec23b, Sec61g, Sel1l, Selenot, Sema3f, Sema7a, Senp3, Serf1, Serpinb7, Serpine2, Serpinh1, Setd6, Sez6, Sfn, Sfrp1, Sft2d1, Sfxn1, Sgk1, Sh2b3, Sh3bgrl3, Sh3gl3, Shc1, Shc3, Sem1, Shkbp1, Shmt2, Sil1, Sin3b, Sipa1, Sipa1l2, Ska1, Skap2, Slc10a7, Slc11a2, Slc12a2, Slc16a13, Slc20a2, Slc22a7, Slc25a10, Slc25a13, Slc25a25, Slc25a29, Slc25a5-ps11, Slc29a1, Slc35a3, Slc35a4, Slc35b2, Slc35b4, Slc35d1, Slc35f6, Slc35g1, Slc37a2, Slc39a10, Slc39a6, Slc41a3, Slc45a4, Slc52a2, Slc5a6, Slc5a8, Slc6a6, Slc7a1, Slc7a5, Slirp, Slit1, Slx4, Smc4, Smco4, Smdt1, Smurf1, Snai1, Snap23, Snapc1, Sncb, Snrnp27, Snrpa, Snrpb, Snrpd1, Snrpd3 (PMID 30047161)
- Snrpg, Snx3, Sord, Sox7, Spc25, Spcs1, Spcs3, Spdl1, Spart, Spn, Spns2, Spry4, Spryd3, Spryd7, Spsb4, Sqle, Srd5a3, Srm, Srp14, Srp54a, Srp9, Srpx2, Srsf1, Srsf10, Ssr1, Ssr2, Ssr4, Ssu72, Ssx2ip, St7, Stag3, Stard3nl, Stard4, Steap1, Stimate, Stk38l, Stk40, Stmn1, Strap, Stt3b, Sulf2, Sult1b1, Sumf1, Sumo1, Sumo2, Surf4, Syde1, Syne3, Syt7, Taf13, Taf9, Tagln, Tagln2, Tamm41, Tardbp, Tars1, Tas1r1, Tax1bp3, Tafazzin, Tbc1d22b, Tbc1d31, Tbcb, Tbrg4, Tbx2, Tbxa2r, Tceal8, Elob, Tcn2, Tcp1, Tfb1m, Tgfb1, Tgif2, Tgm2, Timm17a, Timm23, Timm8b, Timmdc1, Timp1, Tlr4, Tlx1, Tm9sf1, Tmed4, Tmed5, Tmed6, Tmed7, Tmem108, Tmem120a, Tmem120b, Tmem123, Tmem134, Tmem135, Tmem138, Tmem150c, Tmem165, Tmem181, Tmem183a, Peds1, Tmem204, Tmem208, Tmem209, Tmem54, Tmem65, Tmem9, Tmem97, Tmem9b, Tmod1, Tmsb10, Tmsb4x, Tmtc4, Tnfaip1, Tnfaip2, Tnfaip8l1, Tnfrsf12a, Tnfrsf22, Tomm40, Tomm5, Tomm7, Topbp1, Tp53inp2, Tpbgl, Tpd52l1, Tpgs2, Tpi1, Tpm3, Tpm4, Tpmt, Tprg1l, Tprn, Tpst2, Trabd2b, Tram1, Trap1, Trappc3, Trim26, Trim59, Trmt10a, Trmt61a, Trpc6, Trpv4, Trpv6, Tsc22d1, Tsfm, Tspan11, Tspan12, Tspan13, Tspan15, Tspan18, Tspan9, Ttc19, Ttc7b (PMID 30047161)
- Ttc9, Ttyh2, Tubb2a, Tubb5, Tubb6, Tubg1, Twf1, Txlna, Txnl1, Txnrd1, Tyms, Tyrobp, Uaca, Uap1l1, Uba1, Uba2, Uba3, Uba5, Ube2c, Ube2d3, Ube2d2b, Ube2f, Ube2i, Ube2l6, Ube2v2, Ube3c, Ubfd1, Ubl5, Ubqln1, Ubtd1, Ucp2, Upp1, Uqcc2, Uqcc5, Uqcr10, Uso1, Usp14, Usp15, Uxs1, Uxt, Vangl1, Vash2, Vasp, Vat1, Vcl, Vdac2, Vdac3, Vmp1, Vom1r57, Vps25, Vps29, Vps33b, Vps37b, Vta1, Vwa1, Ints14, Vwf, Wars1, Bud23, Wdr1, Wdr26, Wdr4, Skic8, Wdr77, Wfdc10a, Wfdc2, Wfdc3, Ccn5, Wnk1, Wnt1, Wnt5a, Wscd1, Wwtr1, Xkr5, Xpo5, Xpot, Xrcc5, Yaf2, Ybx1, Yif1a, Ykt6, Ythdf2, Ywhag, Ywhah, Ywhaq, Ywhaz, Tut7, Zdhhc2, Zdhhc23, Zfand2a, Zfp280b, Zfp367, Zfp592, Zfp706, Zgpat, Zmat2, Zmat3, Zw10 (PMID 30047161)
- 1700009N14Rikl, Abcc3, Acsm3, Adgra1, Adm, Agap3, Agl, Agtpbp1, Ak7, Alpl, Amy1, Amy2a3, Angel2, Ankrd12, Ankrd13d, Ankrd55, Apoa2, Apol7bl1, Aqp3, Arhgap1, Arhgef26, Arid3a, Arl9, Aspg, Aspn, Atg2b, Atoh7, Atp2b3, Atp6v1g3, Atp7a, Bst1, C1ql3, C1r, C1s, C3h11orf91, C4b, C8h11orf97, Camk2a, Ca3, Card9, Cars1, Catsper2, Ccar1, Ccno, Cd8a, Cd96, Cda, Cdkl5, Cdkn2a, Cebpa, Cenpt, Cep41, Cfap126, Cfap144, Chrdl1, Col2a1, Cpxm1, Creb1, Crebl2, Crip1, Crispld2, Crocc, Ctsql2, Cttnbp2nl, Cubn, Cxhxorf38, Cyp2a1, Dcaf5, Ddias, Deup1, Diaph1, Dido1, Dnah1, Dnajc30, Dnal1, Dnali1, Drc1, Dynlrb2, Ecel1, Efna4, Eps8l2, F2rl3, F8, Fbn2, Fcrl2, Fga, Frey1, Fstl3, Fundc2, Fzr1, Gabre, Galnt3, Gast, Gata5, Gbx2, Ggta1, Ghrh, Glis1, Got1l1, Gper1, Grk3, Grm1, Gstt1, Hao1, Hcst, Hdac10, Hdc, Hes2, Hk1, Hmgcs2, Hspa12b, Hspa9, Hspb1, Igfbp3, Il1r1, Incenp, Inhbc, Iqub, Isl2, Isy1, Itgb6, Kcne2, Kcnn4, Klra5, Klrb1f, Lcn2, Ldhc, Lhfpl2, Liat1, Lipg, Lrrc23, Lrrc56, Lrrc8e, Maf, Med20, Meg3, Mgll, Mlf1, Mmp19, Morn5, Mttp, Myh6, Ncf1, Nek4, Nme4, Nr4a2, Nradd, Ntn5, Nxn, Odad4 (PMID 22504374)
- P3h3, Pacrg, Palm2akap2, Palmd, Pard3, Pask, Pde11a, Phf1, Pik3r3, Pilra, Plagl1, Plg, Pof1b, Pold3, Pou3f4, Ppl, Ppp4r3a, Prkar2a, Prpf3, Ptk2b, Ptpn22, Rad50, Rai14, Rassf4, Rdh12, Rec114, Ret, Rhbdf2, Rnf7, Ropn1l, Rsph1, Rsph3, Rup2, Scarf2, Scgb1d2, Scn7a, Sctr, Scx, Sec31a, Septin3, Serpinb2, Serpine1, Serping1, Sftpa1, Sftpb, Slc16a1, Slc25a21, Slc28a2, Slc39a4, Slc5a12, Smyd1, Snap29, Sned1, Sox4, Spaca9, Spata46, Spdef, Spink4, Srsf7, Stag2, Stap2, Synpo2, Tacr2, Tbx1, Tdrd7, Tekt3, Tekt4, Tfe3, Tmem212, Tnfsf11, Tnnt2, Tpm2, Ttc23, Ube2z, Uggt1, Vamp5, Veph1, Vim, Wnt16, Zfp68, Zp3 (PMID 22504374)
- Agk, Agrn, Aifm1, Angptl4, Ate1, Calb2, Calcoco1, Drc12, Cdh13, Cpne8, Dcn, Fabp7, Farp1, Fxyd6, Gap43, Get1, Gfra1, Htr2c, Impact, Ldb2, Lrfn5, Maged2, Maip1, Mpped1, Nnmt, Ntf3, Nvl, Ociad2, Pnisr, Ppig, Prmt2, Rpap2, Rprm, Scfd1, Sfxn3, Slc17a6, Slc38a5, Slc5a3, Slc7a3, Syt17, Terf2ip, Tmsb15b2, Triqk, Ttc5, Ubxn11, Xpnpep1, Zcchc12 (PMID 38685447)
- Dio1, Lrp2, Slc5a5, Tg, Tpo, Tshr (PMID 22342233)
- Alas2, Hmox1, Prdx1, Slc40a1 (PMID 20144635)
- Gli3, Shh (PMID 25539664)

The compound results in increased expression of protein:
- Cldn11, Dcc, Gfap, Ret, Vim (PMID 22504374)
- Calb1, Rbfox3, Reln (PMID 20347957)
- Pcna, Tshb (PMID 20036711)
- Dbh (PMID 11521740)

The compound results in increased activity of protein:
- Cat, Sod2 (PMID 11521740)

The compound results in decreased activity of protein:
- Tpo (PMID 22342233)

The compound results in decreased expression of protein:
- Ucp1 (PMID 11521740)

Interactions in context:
- the compound results in increased cleavage of and results in increased activity of CASP3 protein (PMID 17171702)
- the compound results in increased cleavage of and results in increased activity of CASP9 protein (PMID 17171702)
- [Buthionine Sulfoximine results in increased susceptibility to the compound] which results in increased expression of CCL2 mRNA (PMID 26177832)
- gadolinium chloride inhibits the reaction [[Buthionine Sulfoximine results in increased susceptibility to the compound] which results in increased expression of CCL2 mRNA] (PMID 26177832)
- [Buthionine Sulfoximine results in increased susceptibility to the compound] which results in increased expression of CD163 mRNA (PMID 26177832)
- gadolinium chloride inhibits the reaction [[Buthionine Sulfoximine results in increased susceptibility to the compound] which results in increased expression of CD163 mRNA] (PMID 26177832)
- [Buthionine Sulfoximine results in increased susceptibility to the compound] which results in increased expression of CD68 mRNA (PMID 26177832)
- gadolinium chloride inhibits the reaction [[Buthionine Sulfoximine results in increased susceptibility to the compound] which results in increased expression of CD68 mRNA] (PMID 26177832)
- [Buthionine Sulfoximine results in increased susceptibility to the compound] which results in increased expression of CXCL1 mRNA (PMID 26177832)
- gadolinium chloride inhibits the reaction [[Buthionine Sulfoximine results in increased susceptibility to the compound] which results in increased expression of CXCL1 mRNA] (PMID 26177832)
- [Buthionine Sulfoximine results in increased susceptibility to the compound] which results in increased expression of CXCL2 mRNA (PMID 26177832)
- gadolinium chloride inhibits the reaction [[Buthionine Sulfoximine results in increased susceptibility to the compound] which results in increased expression of CXCL2 mRNA] (PMID 26177832)
- the compound inhibits the reaction [[[FMO1 protein co-treated with NADP] results in increased metabolism of 4-fluoro-N-methylaniline] which results in increased chemical synthesis of N-methyl-4-aminophenol] (PMID 20369854)
- FMO3 protein results in increased oxidation of the compound (PMID 11414682)
- Thioacetamide inhibits the reaction [FMO3 protein results in increased oxidation of the compound] (PMID 11414682)
- trimethylamine inhibits the reaction [FMO3 protein results in increased oxidation of the compound] (PMID 11414682)
- [Buthionine Sulfoximine results in increased susceptibility to the compound] which results in increased expression of FOXP3 mRNA (PMID 26177832)
- [Buthionine Sulfoximine results in increased susceptibility to the compound] which results in increased expression of GPT protein (PMID 26177832)
- gadolinium chloride inhibits the reaction [[Buthionine Sulfoximine results in increased susceptibility to the compound] which results in increased expression of GPT protein] (PMID 26177832)
- [Buthionine Sulfoximine results in increased susceptibility to the compound] which results in increased secretion of HMGB1 protein (PMID 26177832)
- gadolinium chloride inhibits the reaction [[Buthionine Sulfoximine results in increased susceptibility to the compound] which results in increased secretion of HMGB1 protein] (PMID 26177832)
- [Buthionine Sulfoximine results in increased susceptibility to the compound] which results in increased expression of HMOX1 mRNA (PMID 26177832)
- [Buthionine Sulfoximine results in increased susceptibility to the compound] which results in increased expression of IL10 mRNA (PMID 26177832)
- gadolinium chloride inhibits the reaction [[Buthionine Sulfoximine results in increased susceptibility to the compound] which results in increased expression of IL10 mRNA] (PMID 26177832)
- [Buthionine Sulfoximine results in increased susceptibility to the compound] which results in increased expression of IL1B mRNA (PMID 26177832)
- the compound inhibits the reaction [Thioacetamide results in increased expression of IL1B protein] (PMID 22564261)
- [Buthionine Sulfoximine results in increased susceptibility to the compound] which results in increased expression of IL6 mRNA (PMID 26177832)
- gadolinium chloride inhibits the reaction [[Buthionine Sulfoximine results in increased susceptibility to the compound] which results in increased expression of IL6 mRNA] (PMID 26177832)
- the compound inhibits the reaction [TG protein affects the localization of IYD protein] (PMID 30814441)
- the compound inhibits the reaction [TSHB protein results in increased expression of IYD mRNA] (PMID 30814441)
- [Buthionine Sulfoximine results in increased susceptibility to the compound] which results in increased phosphorylation of MAPK1 protein (PMID 26177832)
- gadolinium chloride inhibits the reaction [[Buthionine Sulfoximine results in increased susceptibility to the compound] which results in increased phosphorylation of MAPK1 protein] (PMID 26177832)
- [Buthionine Sulfoximine results in increased susceptibility to the compound] which results in increased phosphorylation of MAPK3 protein (PMID 26177832)
- gadolinium chloride inhibits the reaction [[Buthionine Sulfoximine results in increased susceptibility to the compound] which results in increased phosphorylation of MAPK3 protein] (PMID 26177832)
- [Buthionine Sulfoximine results in increased susceptibility to the compound] which results in increased expression of MPO protein (PMID 26177832)
- the compound inhibits the reaction [Thioacetamide results in increased activity of MPO protein] (PMID 22564261)
- [Buthionine Sulfoximine results in increased susceptibility to the compound] which results in increased expression of NLRP3 mRNA (PMID 26177832)
- the compound inhibits the reaction [Thioacetamide results in increased expression of NOS2 protein] (PMID 22564261)
- 2-iodohexadecanal inhibits the reaction [the compound results in increased expression of PCNA protein] (PMID 20036711)
- [Buthionine Sulfoximine results in increased susceptibility to the compound] which results in increased expression of S100A8 mRNA (PMID 26177832)
- gadolinium chloride inhibits the reaction [[Buthionine Sulfoximine results in increased susceptibility to the compound] which results in increased expression of S100A8 mRNA] (PMID 26177832)
- [Buthionine Sulfoximine results in increased susceptibility to the compound] which results in increased expression of S100A9 mRNA (PMID 26177832)
- gadolinium chloride inhibits the reaction [[Buthionine Sulfoximine results in increased susceptibility to the compound] which results in increased expression of S100A9 mRNA] (PMID 26177832)
- [Buthionine Sulfoximine results in increased susceptibility to the compound] which results in increased expression of TLR4 protein (PMID 26177832)
- gadolinium chloride inhibits the reaction [[Buthionine Sulfoximine results in increased susceptibility to the compound] which results in increased expression of TLR4 protein] (PMID 26177832)
- [Buthionine Sulfoximine results in increased susceptibility to the compound] which results in increased expression of TNF mRNA (PMID 26177832)
- the compound inhibits the reaction [Thioacetamide results in increased expression of TNF protein] (PMID 22564261)

Effects on cell and tissue processes:
- [Buthionine Sulfoximine results in increased susceptibility to the compound] which results in increased activation of innate immune response, in Liver (PMID 26177832)
- the compound inhibits the reaction [Sodium Iodide promotes the reaction [perchlorate results in increased apoptotic process]], in Thyroid Gland (PMID 11834455)
- the compound results in increased apoptotic process, in Thyroid Gland (PMID 10718548)
- the compound results in increased apoptotic process, in Olfactory Receptor Neurons (PMID 17171702)
- Potassium Iodide affects the reaction [the compound results in increased apoptotic process], in Thyroid Gland (PMID 10718548)
- 2-iodohexadecanal inhibits the reaction [[the compound affects cAMP metabolic process] which results in increased abundance of Cyclic AMP], in Thyroid Gland (PMID 20036711)
- 6-iodo-5-hydroxy-eicosatrienoic acid, delta-lactone inhibits the reaction [[the compound affects cAMP metabolic process] which results in increased abundance of Cyclic AMP], in Thyroid Gland (PMID 20036711)
- the compound affects cAMP metabolic process, in Thyroid Gland (PMID 20036711)
- [the compound affects cAMP metabolic process] which results in increased abundance of Cyclic AMP, in Thyroid Gland (PMID 20036711)
- the compound results in decreased cell cycle, in Thyroid Gland, Epithelial Cells, Cell Line (PMID 8404692)
- the compound inhibits the reaction [[Iodine deficiency co-treated with Selenium deficiency co-treated with thiocyanate] results in increased cell death], in Thyroid Gland (PMID 14500569)
- 2-iodohexadecanal inhibits the reaction [the compound results in increased cell population proliferation], in Thyroid Epithelial Cells (PMID 20036711)
- 6-iodo-5-hydroxy-eicosatrienoic acid, delta-lactone inhibits the reaction [the compound results in increased cell population proliferation], in Thyroid Epithelial Cells (PMID 20036711)
- the compound results in decreased cell population proliferation, in Thyroid Gland, Epithelial Cells, Cell Line (PMID 8404692)
- the compound results in increased cell population proliferation, in Thyroid Epithelial Cells (PMID 20036711)
- [the compound co-treated with Buthionine Sulfoximine] results in decreased glutathione biosynthetic process, in Liver (PMID 26177832)
- [Buthionine Sulfoximine results in increased susceptibility to the compound] which results in decreased locomotion involved in locomotory behavior (PMID 26177832)
- the compound results in increased locomotion involved in locomotory behavior (PMID 34757178)
- the compound inhibits the reaction [3,5-dichloroaniline results in decreased membrane organization], in Kidney Cortex, Cells, Cultured (PMID 26808022)
- [Buthionine Sulfoximine results in increased susceptibility to the compound] which results in increased necrotic cell death, in Liver (PMID 26177832)
- [the compound results in decreased activity of TPO protein] which results in increased negative regulation of thyroid hormone generation, in Serum (PMID 31697382)
- the compound inhibits the reaction [Nitric Oxide deficiency results in increased regulation of blood pressure], in Cardiovascular System (PMID 8921835)
- the compound results in decreased regulation of heart rate, in Heart (PMID 1387618)
- the compound results in decreased regulation of organ growth, in Heart Ventricles (PMID 1387618)
- the compound results in increased response to oxidative stress, in Spleen (PMID 21314467)
- the compound affects thyroid hormone metabolic process, in Serum (PMID 20036711, 34757178)
- [the compound affects thyroid hormone metabolic process] which affects the abundance of Triiodothyronine, in Serum (PMID 34757178)
- [the compound affects thyroid hormone metabolic process] which results in decreased abundance of Thyroxine, in Serum (PMID 20036711, 34757178)
- [the compound affects thyroid hormone metabolic process] which results in decreased abundance of Triiodothyronine, in Serum (PMID 20036711)

Compound: Methimazole (MeSH D008713)
